Pathway figure: The nanovaccine delivering STING agonist and antigen
Paper: Novel strategies for nanovaccine application in breast cancer treatment. Huan Liu, et al. Front Pharmacol. 2025;16(NA). PMC12571841, F2

Caption: Schematic of the nanovaccine delivering STING agonist and antigen. (A) Schematic illustration of the nanovaccine preparation and disassembly process of the nanovaccine; (B) Diagram illustrating how the nanovaccine enhances the STING pathway and boosts T-cell immune responses to improve immunity. Adapted with permission from (Wang N. et al., 2025), copyright 2025, Ivyspring International Publisher
